Pathway figure: Estrogen signaling pathway ranked first in Kyoto Encyclopedia of Genes and Genomes (KEGG) enrichment terms
Paper: In Silico Network Analysis of Ingredients of Cornus officinalis in Osteoporosis. Feiqi Huang, et al. Med Sci Monit. 2021;27:e929219-1-e929219-15. PMC8023278, F10
Candidate Homo sapiens genes, from OCR of the figure and alias matching: EBAG9, KRT19, CTSD, TFF1, PGR, TGFA, GRB2, CA1

Caption: The estrogen signaling pathway ranked first in Kyoto Encyclopedia of Genes and Genomes (KEGG) enrichment terms.
